Reaction: hexadecanoyl-CoA (MNXM1106160) + 1,2-Diacyl-sn-glycerol (1,2-di-(9Z)-octadecenoyl, 18:1(9Z)/18:1(9Z)) (MNXM145565) = CoA (MNXM727276) + Triacylglycerol (18:1(9Z)/18:1(9Z)/16:0) (MNXM728558)
Not balanced or not checked.
Compounds:
- hexadecanoyl-CoA (MNXM1106160; chebi:57379), C37H62N7O17P3S, charge -4, SMILES CCCCCCCCCCCCCCCC(=O)SCCNC(=O)CCNC(=O)[C@H](O)C(C)(C)COP(=O)([O-])OP(=O)([O-])OC[C@H]1O[C@@H](N2C=NC3=C2N=CN=C3N)[C@H](O)[C@@H]1OP(=O)([O-])[O-]
- 1,2-Diacyl-sn-glycerol (1,2-di-(9Z)-octadecenoyl, 18:1(9Z)/18:1(9Z)) (MNXM145565; biggM:12dgr1819Z1819Z)
- CoA (MNXM727276; chebi:57287), C21H32N7O16P3S, charge -4, SMILES CC(C)(COP(=O)([O-])OP(=O)([O-])OC[C@H]1O[C@@H](N2C=NC3=C2N=CN=C3N)[C@H](O)[C@@H]1OP(=O)([O-])[O-])[C@@H](O)C(=O)NCCC(=O)NCCS
- Triacylglycerol (18:1(9Z)/18:1(9Z)/16:0) (MNXM728558; seedM:cpd30599)

The same reaction in each source database:
- ModelSEED: Palmitoyl-CoA + 1,2-Diacyl-sn-glycerol (1,2-di-(9Z)-octadecenoyl, 18:1(9Z)/18:1(9Z)) = CoA + Triacylglycerol (18:1(9Z)/18:1(9Z)/16:0)

Names: acyl-CoA: diacylglycerol acyltransferase (16:0); R_ACOADAGAT1819Z1819Z160

Source identifiers: ModelSEED rxn34835
MetaNetX MNXR180728
